MNXR194220: reaction in the MetaNetX namespace

Reaction: an N-(fatty acyl)-L-tryptophan (MNXM1133203) + H2O (WATER) = a fatty acid (MNXM1371144) + L-tryptophan (MNXM741553)
Not balanced or not checked.
Compounds:
- an N-(fatty acyl)-L-tryptophan (MNXM1133203; chebi:149738), C12H10N2O3*, charge -1, SMILES [*]C(=O)N[C@@H](CC1=CNC2=CC=CC=C12)C(=O)[O-]
- H2O (WATER; mnx:WATER), H2O, charge 0, SMILES [H]O[H]
- a fatty acid (MNXM1371144; chebi:28868), CO2*, charge -1, SMILES [*]C(=O)[O-]
- L-tryptophan (MNXM741553; chebi:57912), C11H12N2O2, charge 0, SMILES [NH3+][C@@H](CC1=CNC2=C1C=CC=C2)C(=O)[O-]

The same reaction in each source database:
- Rhea 64180: an N-(fatty acyl)-L-tryptophan + H2O = L-tryptophan + a fatty acid
